Relations of Homo sapiens PRKCH in PhosphoSitePlus, through Pathway Commons

PRKCH controls phosphorylation of GSK3A [PMID 10716737, 11035810, 11085518, 11254732, 11289110, 11331582 and 92 more]; GSK3B [PMID 7980435, 8985174, 9722592, 10716737, 11035810, 11254732 and 341 more]; GSTP1 [PMID 15604283, 19664994, 27251275, 29520271]; ITGB2 [PMID 11700305, 12682249, 16301335, 17107954, 18550856, 23001012 and 5 more]; PRKD1 [PMID 11741879, 11912133, 11948398, 12409308, 14607845, 15024053 and 54 more]; PRKD2 [PMID 11062248, 12058027, 16928771, 17192257, 17962809, 18669648 and 25 more]; PTPN11 [PMID 11781100, 17287340, 19574224, 20053726, 20686112, 21712546 and 3 more].